H2-D
Organism: Mus musculus

Receptors in cell-cell communication lists:
1. Klra: listed by CellChatDB v2; MHC-I signalling; cell-cell contact; PMID 24223577